Text mining of the figure suggests these Homo sapiens genes: AN, AR, AIP

Caption: (A) Amino acid biosynthetic pathways. (B) Vitamins and cofactors biosynthetic pathways. Left panels, D. melanogaster. Central panels, ApWJL. Right panels, LpNC8. Color code: blue, biosynthesized amino acids or vitamins; brown, limited amino acid or vitamin biosynthesis (biosynthesis of the metabolite may be possible, but it is limited and/or requires secondary metabolic pathways); black, nonbiosynthesized amino acids or vitamins; gray, pathway intermediary metabolites. Red cross: nonfunctional pathway (lack of key enzyme[s]). Orange nods, major metabolic pathways. α-cglu, α-keto-glutarate; AceCoA, Acetyl-CoA; Ant, Antranilate; ApWJL, A. pomorumWJL; Aro, Arogenate; Cho, chorismate; Cit, Citrate; Cysta, Cystathionine; Dihyn-P3, 7,8-Dihydroneopterin-3′-P3; Dm-ribi, 6,7-Dimethyl-8-ribityllumazine; Ery-4P, Erythrose-4P; FAD, Flavin Adenine Dinucleotide; FMN, Flavin mononucleotide; Fum, Fumarate; Glc, Glucose; Gly-3P, Glycerate-3P; Homocys, Homocysteine; Homoser, Homoserine; Ind, Indole; LpNC8, L. plantarumNC8; Orn, Ornithine; Oxa, Oxaloacetate; P-ra-imi, 1-(5′-Phospho-ribosyl)-5-aminoimidazole; Phoser, Phosphoserine; Pre, Prephenate; Pyn-P, Pyridoxine phosphate; Pyr, Pyruvate; Rib-5P, Ribose-5P; TCA, Tricarboxylic acid Cycle; [ThiS]-COSH, [ThiS]-thiocarboxylate.
Paper: Drosophila-associated bacteria differentially shape the nutritional requirements of their host during juvenile growth. Jessika Consuegra, et al. PLoS Biol. 2020 Mar;18(3):e3000681. PMC7112240, Fig 1
Pathway figure: Drosophila-associated bacteria differentially shape the nutritional requirements of their host during juvenile growth
